# WRAD complex
Organism: Homo sapiens
Source: HGNC, mainclass

Members (4):
1. ASH2L, DPY30, RBBP5, WDR5